Hepatoprotective mechanisms of Sweroside
Sweroside: unveiling broad therapeutic potential—from mechanistic insights to clinical potential. Liu Peng, et al. Front Pharmacol. 2025;16(NA). PMC12339515, F3

Hepatoprotective mechanisms of Sweroside. It regulates key signaling pathways, modulates gene expression, reduces fatty acid uptake, suppresses inflammatory responses, and lowers markers of liver injury, thereby protecting liver health

Text mining of the figure suggests these Homo sapiens genes: CD36, FGF21, FAS, MTOR, TIMP1, CYP7A1, CYP8B1, CPT1A, TNF, ICAM1
